# 12-Ethyl-8-propylbacteriochlorophyllide d
KEGG compound C21433

[Properties]
* Formula: C35H38MgN4O4
* Exact mass: 602.2743
* Mol weight: 603.00

[Reactions]
* 12-Ethyl-8-propyl-3-vinylbacteriochlorophyllide d + H2O <=> 12-Ethyl-8-propylbacteriochlorophyllide d (R11512, EC 4.2.1.169)

[Pathways]
* Porphyrin metabolism (map00860)

[Cross-references]
* PubChem: 329728056
